IL6
Type: protein
Organism: Homo sapiens
Identifier: P05231
Protein name: Interleukin-6

Targets:
- IL6 up-regulates AMPK (complex) (indirect). PMID 23531613
- IL6 up-regulates the activity of IL6ST (indirect). PMID 8511589
- IL6 up-regulates Inflammation (phenotype) (indirect). PMID 18231581
- IL6 up-regulates the activity of STAT3 (indirect). PMID 23869758
- IL6 up-regulates the activity of IL6R by binding. PMID 18923185
- IL6 up-regulates IL6R by binding. PMID 23663276, PMID 8676083, PMID 15895091
- IL6 up-regulates the activity of IL6ST by binding. PMID 15895091
- IL6 represses the expression of GCH1 by transcriptional regulation (indirect). PMID 12859689